MNXR172852: 3alpha-hydroxysteroid 3-dehydrogenase (Si-specific)

Reaction: NADH (MNXM10) + 5beta-Pregnanolone (MNXM1100194) = 5beta-Pregnanediol (MNXM1100193) + NAD(+) (MNXM8)
Not balanced or not checked.
Compounds:
- NADH (MNXM10; chebi:57945), C21H27N7O14P2, charge -2, SMILES NC(=O)C1=CN([C@@H]2O[C@H](COP(=O)([O-])OP(=O)([O-])OC[C@H]3O[C@@H](N4C=NC5=C4N=CN=C5N)[C@H](O)[C@@H]3O)[C@@H](O)[C@H]2O)C=CC1
- 5beta-Pregnanolone (MNXM1100194; sabiorkM:31106)
- 5beta-Pregnanediol (MNXM1100193; sabiorkM:31105)
- NAD(+) (MNXM8; chebi:57540), C21H26N7O14P2, charge -1, SMILES NC(=O)C1=CC=C[N+]([C@@H]2O[C@H](COP(=O)([O-])OP(=O)([O-])OC[C@H]3O[C@@H](N4C=NC5=C4N=CN=C5N)[C@H](O)[C@@H]3O)[C@@H](O)[C@H]2O)=C1
EC numbers: 1.1.1.50 (3alpha-hydroxysteroid 3-dehydrogenase (Si-specific))

The same reaction in each source database:
- SABIO-RK 15073: NADH + H+ + 5beta-Pregnanolone = NAD+ + 5beta-Pregnanediol
